Catechol and protocatechuate pathways in an organism that the file does not name
Subsystem of OptFlux repository model iMA871, a genome-scale metabolic model of an organism that the file does not name. It holds 10 reactions and 12 genes.

1. catechol 1,2-dioxygenase (274), EC 1.13.11.1
   Oxygen_O2 + Catechol_C6H6O2 <=> cis,cis-muconate_C6H6O4  (cytoplasm)

2. muconate cycloisomerase (275), EC 5.5.1.1
   cis,cis-muconate_C6H6O4 <=> Muconolactone  (cytoplasm)
   Genes: g205361

3. muconolactone delta-isomerase (276), EC 5.3.3.4
   Muconolactone <=> 3-Oxoadipate enol-lactone  (cytoplasm)

4. 3-oxoadipate enol-lactonase (281), EC 3.1.1.24
   H2O_H2O + 3-Oxoadipate enol-lactone <=> 3-oxoadipate_C6H8O5  (cytoplasm)
   Genes: g44810 or g180211

5. 5-dehydroshikimate dehydrase (277), EC 4.2.1.10
   3-Dehydroshikimate_C7H8O5 <=> H2O_H2O + Protocatechuate  (cytoplasm)
   Genes: g207929

6. protocatechuate 3,4-dioxygenase (278), EC 1.13.11.3
   Oxygen_O2 + Protocatechuate <=> 3-Carboxymuconate  (cytoplasm)

7. 3-Carboxy-cis,cis-muconate cycloisomerase (279), EC 5.5.1.2
   3-Carboxymuconate <=> 4-Carboxymuconolactone_C7H6O6  (cytoplasm)
   Genes: g185353

8. 4-carboxymuconolactone decarboxylase (280), EC 4.1.1.44
   4-Carboxymuconolactone_C7H6O6 => 3-Oxoadipate enol-lactone + CO2_CO2  (cytoplasm)
   Genes: g191430

9. 3-ketoacyl-CoA thiolase (283), EC 2.3.1.16
   Coenzyme A_C21H36N7O16P3S + 3-oxoadipyl-CoA_C27H42N7O20P3S <=> Acetyl-CoA_C23H38N7O17P3S + Succinyl-CoA_C25H40N7O19P3S  (mitochondria)
   Genes: ((g46947 or g55007) or g38275) or g50823

10. 3-oxoadipate CoA-transferase (282), EC 2.8.3.6
   3-oxoadipate_C6H8O5 + Succinyl-CoA_C25H40N7O19P3S <=> Succinate_C4H6O4 + 3-oxoadipyl-CoA_C27H42N7O20P3S  (mitochondria)
   Genes: g172302 or g55680

Genes: g46947, g55007, g38275, g50823, g205361, g185353, g207929, g44810, g180211, g172302, g55680, g191430